Reaction: 5H-dibenzo[b,f]azepin-2-ol (MNXM6728) = 2H-Dibenz[b,f]azepin-2-one (MNXM9927)
Not balanced or not checked.
Compounds:
- 5H-dibenzo[b,f]azepin-2-ol (MNXM6728; chebi:80599), C14H11NO, charge 0, SMILES OC1=CC2=C(C=C1)NC1=C(C=CC=C1)C=C2
- 2H-Dibenz[b,f]azepin-2-one (MNXM9927; chebi:80600), C14H9NO, charge 0, SMILES O=C1C=CC2=NC3=C(C=CC=C3)C=CC2=C1

The same reaction in each source database:
- KEGG: 2-Hydroxyiminostilbene <=> 2H-Dibenz[b,f]azepin-2-one
- ModelSEED: 2-Hydroxyiminostilbene = 2 H+ + 2H-Dibenz[b,f]azepin-2-one

Names: R08319

Source identifiers: KEGG R08319, ModelSEED rxn11847
MetaNetX MNXR111871
